Kinetic measurements of one enzymatic reaction
Ovis aries: L-iditol 2-dehydrogenase (EC 1.1.1.14), SORD (P07846). Source: Studies of 1-deoxy-D-fructose, 1-deoxy-D-glucitol, and 1-deoxy-D-minnitol as antimetabolites (PMID 135580).
  forward direction; tissue liver; rate law Michaelis-Menten; pH 7.4, 30 °C; concentration(NAD+) 0.0002 M, Km(1-Deoxy-D-glucitol) 0.053 ± 0.004 M
  reverse direction; tissue liver; rate law Michaelis-Menten; pH 7.4, 30 °C; concentration(NADH) 0.0002 M, Km(1-Deoxy-D-fructose) 0.587 ± 0.098 M

Reaction: NAD+ + 1-Deoxy-D-glucitol <-> NADH + H+ + 1-Deoxy-D-fructose (SABIO-RK)